MNXR202746: reaction in the MetaNetX namespace

Reaction: 2-Dehydro-D-glucose (MNXM1104378) + L-valine (MNXM199) = (2S)-3-methyl-2-[(E)-{[(2R,3S,4R,5R)-2,3,4,5-tetrahydroxyoxan-2-yl]methylidene}amino]butanoate (MNXM1409461) + H(+) (MNXM1) + H2O (WATER)
Mass and charge balanced.

The same reaction in each source database:
- Rhea 77815: (2S)-3-methyl-2-[(E)-{[(2R,3S,4R,5R)-2,3,4,5-tetrahydroxyoxan-2-yl]methylidene}amino]butanoate + H2O + H(+) = 2-dehydro-D-glucose + L-valine
